Phytochelatins
Homo sapiens, Comparative Toxicogenomics Database, MeSH D054811

Interactions in context:
- SLC22A17 protein results in increased uptake of Phytochelatins (PMID 24518829)
